Alpha-type (group II)
Organism: Homo sapiens
Source: UniProt family, subfamily

Members (7):
- GJA1, GJA10, GJA3, GJA4, GJA5, GJA8, GJA9